LIX1 (Homo sapiens): relations recorded in Comparative Toxicogenomics Database
Pathway Commons computed the links between genes from records about chemicals. Many just mean that two genes share a chemical or a treatment in the cited papers.

LIX1 has its expression controlled by NOG [PMID 27188386].
LIX1 is affected by 17alpha-ethynylestradiol [PMID 26865667]; CGP 52608 [PMID 28238834]; all-trans-retinoic acid [PMID 21934132]; aristolochic acid A [PMID 33212167]; benzo[a]pyrene [PMID 27901495]; bis(2-ethylhexyl) phthalate [PMID 31163220]; bisphenol A [PMID 20170705, 25181051]; bisphenol F [PMID 30951980, 33476716]; cyclosporin A [PMID 33631201]; dorsomorphin [PMID 27188386]; doxorubicin [PMID 29803840]; entinostat [PMID 26272509, 27188386]; genistein [PMID 26865667]; lead(0) [PMID 28903495]; mercury dibromide [PMID 26272509, 27188386]; methylmercury chloride [PMID 28001369]; niclosamide [PMID 36318118]; p-chloromercuribenzoic acid [PMID 26272509, 27188386]; panobinostat [PMID 26272509, 27188386]; silicon dioxide [PMID 25895662]; trichostatin A [PMID 24935251, 26272509, 27188386]; triclosan [PMID 30510588]; valproic acid [PMID 21427059, 24383497, 26272509, 27188386, 28001369]; zoledronic acid [PMID 24714768].
LIX1 is in a complex with RORA.